JAK2 Inhibitors: What’s the true therapeutic potential?
JAK2 Inhibitors: What’s the true therapeutic potential?. Fabio P S Santos, et al. Blood Rev. ;25(2):53-63. PMC4406394, Figure 2

Binding of the putative ligand to cytokine receptors leads to receptor dimerization and approximation of two JAK2 molecules, which trans-phosphorylate and activate each other. Activated JAK2 molecules initiate several distinct signalling pathways. Phosphorylation of STATs (STAT5 depicted in the figure) leads to STAT dimerization, nuclear translocation, binding to DNA and activation of expression of target genes. Other pathways that may be activated by JAKs include the Ras/Raf/MAPKinases and the PI3K/Akt/mTOR pathway.

Text mining of the figure suggests these Homo sapiens genes: EPO, JAK2, MTOR
